LINC02347 (Homo sapiens): relations recorded in Comparative Toxicogenomics Database

LINC02347 is affected by benzo[a]pyrene [PMID 27901495].